Left side:
- 2-methylpropenoyl-CoA [methacrylyl-CoA(4−)]: CHEBI:62500; formula C25H36N7O17P3S, charge -4; SMILES C=C(C)C(=O)SCCNC(=O)CCNC(=O)[C@H](O)C(C)(C)COP(=O)([O-])OP(=O)([O-])OC[C@H]1O[C@@H](n2cnc3c(N)ncnc32)[C@H](O)[C@@H]1OP(=O)([O-])[O-]
- H2O [water]: CHEBI:15377; formula H2O, charge 0; SMILES O
Right side:
- (S)-3-hydroxyisobutanoyl-CoA [(S)-3-hydroxyisobutyryl-CoA(4−)]: CHEBI:62611; formula C25H38N7O18P3S, charge -4; SMILES C[C@@H](CO)C(=O)SCCNC(=O)CCNC(=O)[C@H](O)C(C)(C)COP(=O)([O-])OP(=O)([O-])OC[C@H]1O[C@@H](n2cnc3c(N)ncnc32)[C@H](O)[C@@H]1OP(=O)([O-])[O-]
Reaction SMILES (left to right): C=C(C)C(=O)SCCNC(=O)CCNC(=O)[C@H](O)C(C)(C)COP(=O)([O-])OP(=O)([O-])OC[C@H]1O[C@@H](N2C=NC3=C2N=CN=C3N)[C@H](O)[C@@H]1OP(=O)([O-])[O-].[H]O[H]>>C[C@@H](CO)C(=O)SCCNC(=O)CCNC(=O)[C@H](O)C(C)(C)COP(=O)([O-])OP(=O)([O-])OC[C@H]1O[C@@H](N2C=NC3=C2N=CN=C3N)[C@H](O)[C@@H]1OP(=O)([O-])[O-]
Status: approved, chemically balanced.

Enzymes curated in Swiss-Prot (5 proteins, 5 organisms):
- Homo sapiens (Human): ECHS1, Enoyl-CoA hydratase, mitochondrial (P30084; physiological direction left-to-right; experimental; PMID:26251176)
- Bos taurus (Bovine): ECHS1, Enoyl-CoA hydratase, mitochondrial (Q58DM8; physiological direction left-to-right; by similarity)
- Mus musculus (Mouse): Echs1, Enoyl-CoA hydratase, mitochondrial (Q8BH95; physiological direction left-to-right; by similarity)
- Pongo abelii (Sumatran orangutan) (Pongo pygmaeus abelii): ECHS1, Enoyl-CoA hydratase, mitochondrial (Q5R646; physiological direction left-to-right; by similarity)
- Rattus norvegicus (Rat): Echs1, Enoyl-CoA hydratase, mitochondrial (P14604; physiological direction left-to-right; by similarity)

These participants make up RHEA:31175: 2-methylpropenoyl-CoA + H2O = (S)-3-hydroxyisobutanoyl-CoA
Cross-references: Reactome R-HSA-70870.6; MetaCyc METHYLACYLYLCOA-HYDROXY-RXN; KEGG R04224
